BRAF Inhibitors in Non-Small Cell Lung Cancer
BRAF Inhibitors in Non-Small Cell Lung Cancer. Vincenzo Sforza, et al. Cancers (Basel). 2022 Oct;14(19):4863. PMC9562258, F1

BRAF pathway and its inhibition. Under physiological conditions, BRAF activation strictly depends on RAS-GTP binding forms. Once activated, RAF isoforms create either homo- or heterodimers, eventually leading to the phosphorylation of MEK 1/2 and their downstream pathway. Conversely, BRAF class I mutations can directly activate downstream MEK 1/2 in an RAS-independent manner, resulting in deregulated proliferation and survival. BRAF inhibitors (dabrafenib, trametinib and encorafenib) combined with MEK inhibitors (trametinib, cobimetinib and binimetinib) eventually hinder downstream signalling.

Candidate Homo sapiens genes, from OCR of the figure and alias matching: GRB2, BRAF, KRAS, ARAF
